Pathway figure: The main synthesis procedures and antitumor mechanism of AM-dLNPs
Paper: Activated T-cell membrane-derived nanocargoes displaying multi-immune checkpoints for enhanced cancer immunotherapy. Li Du, et al. Mater Today Bio. 2026 Feb;36(NA). PMC12813334, F0

Caption: Schematic illustration of the main synthesis procedures and antitumor mechanism of AM-dLNPs.(A) Preparation of AM and immunogenic inducer-loaded AM-dLNPs. (B) AM-dLNPs enhance tumor immunogenicity and intratumoral T cell infiltration via AM-mediated tumor-targeted delivery of immunogenic inducer. AM-dLNPs block multi-ICs inhibition pathways by binding and internalization of cancer surface immune checkpoint ligands
